Pathway figure: Catalytic mechanism of a retinoid isomerase essential for vertebrate vision
Paper: Catalytic mechanism of a retinoid isomerase essential for vertebrate vision. Philip D. Kiser, et al. Nat Chem Biol. 2015 Jun;11(6):409-415. PMC4433804, F1
Candidate Homo sapiens genes, from OCR of the figure and alias matching: RPE65, LRAT, RDH5

Caption: a, Schematic of the visual cycle pathway. Absorption of light (hν) by visual pigments (11c-RAL-opsin) results in their conversion to an active state capable of initiating phototransduction (atRAL-opsin). After a period of time activated pigments lose their retinoid chromophore by hydrolysis which generates free all-trans-retinal (atRAL). This molecule is reduced by retinol dehydrogenases (RDH), mainly RDH8, to form all-trans-retinol, which is then esterified by lecithin:retinol acyltransferase (LRAT) to produce all-trans-retinyl esters (atRE). RPE65 is the essential retinoid isomerase of this pathway that catalyzes the conversion of atRE into 11-cis-retinol (11c-ROL). 11c-ROL is oxidized, primarily by RDH5, to form 11-cis-retinal (11c-RAL), which recombines with opsins to complete the cycle. b, Ester cleavage/isomerization reaction catalyzed by RPE65. Unlike typical biological ester hydrolysis reactions isotope labeling experiments have demonstrated that ester dissociation occurs by O-alkyl cleavage rather than acyl cleavage. Notably, the prochirality of C15 inverts during the reaction.
